C1b-C1y:*-C1a:C5a+N1b-C2y+N1x; C1c-C1d:*-C1a:C1c+C5a+O1a-C1c+C2y+O1a; C5a-C2y:O5a+*-*+N2x:C1b+C1c-C1y+C1d; N1a-N2x:*-C2y:C8y-C8y
KEGG reaction class RC01271 (atom-type changes at the reaction centre, the different atoms and the matched atoms)

[Substrate-product pairs]
2,5-Diamino-6-(5'-triphosphoryl-3',4'-trihydroxy-2'-oxopentyl)-amino-4-oxopyrimidine / 6-(3'-Triphosphoryl-1'-methylglyceryl)-7-methyl-7,8-dihydrobiopterin

[Reactions]
2,5-Diamino-6-(5'-triphosphoryl-3',4'-trihydroxy-2'-oxopentyl)-amino-4-oxopyrimidine + 2 S-Adenosyl-L-methionine <=> 6-(3'-Triphosphoryl-1'-methylglyceryl)-7-methyl-7,8-dihydrobiopterin + 2 S-Adenosyl-L-homocysteine + H2O (R05122)
